FOXG1 (Homo sapiens): relations recorded in Comparative Toxicogenomics Database
Gene-to-gene relations here were derived automatically, often by joining two papers through a shared chemical. They need not mean that one gene acts on the other.

FOXG1 has its expression controlled by BMP4 [PMID 34480604]; EGF [PMID 34480604]; EGFR; FGF1 [PMID 34480604]; FGF2 [PMID 34480604]; FGF9 [PMID 34480604]; HGF [PMID 34480604]; INHBA [PMID 34480604]; NOG [PMID 27188386]; WNT3A [PMID 34480604].
FOXG1 has its state changed by OGA.
FOXG1 is affected by 17beta-hydroxy-5alpha-androstan-3-one [PMID 29581250]; 4,4'-sulfonyldiphenol [PMID 31601247]; 5-fluorouracil [PMID 30518710]; CGP 52608 [PMID 28238834]; CHIR 99021 [PMID 34480604]; L-ascorbic acid [PMID 34480604]; L-ascorbic acid 2-phosphate [PMID 34480604]; Resveratrol [PMID 23557933]; S-(1,2-dichlorovinyl)-L-cysteine [PMID 35811015]; U0126 [PMID 26455392]; XAV939 [PMID 34480604]; aflatoxin B1 [PMID 27153756]; all-trans-retinoic acid [PMID 21934132]; amosite asbestos [PMID 29626692]; arotinoid acid [PMID 34480604]; arsenite(3-) [PMID 23974009]; atrazine [PMID 22378314]; benzo[a]pyrene [PMID 27901495]; bis(2-ethylhexyl) phthalate [PMID 31163220]; bisphenol A [PMID 31601247]; butanal [PMID 26079696]; chlorpyrifos [PMID 28112198]; cortisol [PMID 34480604]; crocidolite asbestos [PMID 29626692]; diallyl trisulfide [PMID 34995734].
FOXG1 is affected by dorsomorphin [PMID 27188386]; entinostat [PMID 26272509]; enzyme inhibitor [PMID 23301498]; erlotinib hydrochloride [PMID 26455392]; lipopolysaccharide [PMID 10975854, 35811015]; methylisothiazolinone [PMID 31629900]; methylmercury chloride [PMID 33831500]; methylmercury compound [PMID 22723015]; phenylmercury acetate [PMID 26272509, 27188386]; poly(ethylene) [PMID 23203475]; potassium chromate [PMID 22714537]; trichostatin A [PMID 22723015, 24935251, 26272509]; triclosan [PMID 34523531]; valproic acid [PMID 23179753, 24383497, 24935251, 26272509, 27188386, 28001369 and 2 more].
FOXG1 is in a complex with RORA.